Reaction: a kanamycin + ATP = H(+) + ADP + Kanamycin-3-phosphates
Mass and charge balanced.
Compounds:
- a kanamycin (MNXM18811; metacycM:Kanamycins), C18H36N3O10*2, charge 3, SMILES [*]C[C@H]1O[C@H](O[C@H]2[C@H](O)[C@@H](O[C@H]3O[C@H](CO)[C@@H](O)[C@H]([NH3+])[C@H]3O)[C@H]([NH3+])C[C@@H]2[NH3+])[C@H]([*])[C@@H](O)[C@@H]1O
- ATP (MNXM3; chebi:30616), C10H12N5O13P3, charge -4, SMILES NC1=NC=NC2=C1N=CN2[C@@H]1O[C@H](COP(=O)([O-])OP(=O)([O-])OP(=O)([O-])[O-])[C@@H](O)[C@H]1O
- H(+) (MNXM1; mnx:PROTON), H, charge 1, SMILES [H+]
- ADP (MNXM40333; chebi:456216), C10H12N5O10P2, charge -3, SMILES NC1=NC=NC2=C1N=CN2[C@@H]1O[C@H](COP(=O)([O-])OP(=O)([O-])[O-])[C@@H](O)[C@H]1O
- Kanamycin-3-phosphates (MNXM527645; seedM:cpd27332), C18H35N3O13P*2, charge 1, SMILES [*]C[C@H]1O[C@@H](O[C@H]2[C@H](O)[C@@H](O[C@H]3O[C@H](CO)[C@@H](O)[C@H]([NH3+])[C@H]3O)[C@H]([NH3+])C[C@@H]2[NH3+])[C@H]([*])[C@@H](OP(=O)([O-])[O-])[C@@H]1O

The same reaction in each source database:
- ModelSEED: ATP + Kanamycins = ADP + H+ + Kanamycin-3-phosphates

Names: ATP:kanamycin 3'-O-phosphotransferase; KANAMYCIN-KINASE-RXN.c; kanamycin kinase; neomycin-kanamycin phosphotransferase,
EC numbers: 2.7.1.95 (kanamycin kinase)
Source identifiers: ModelSEED rxn19959
MetaNetX MNXR175528
